Type: protein
Organism: Homo sapiens

Curated causal relations that act on it:
- MAPK1 (Mitogen-activated protein kinase 1) up-regulates the activity of [this protein] by phosphorylation.
  Evidence (PMID 27802129; Homo sapiens): Our results indicate that [this protein] activation is driven by ERK2- and Cdk1 mediated hyperphosphorylation of at least 12 residues in the intrinsically disordered NTD. We concluded that, in interphase, unphosphorylated [this protein] phase separates into liquid like droplets that recruit mRNAs but are inactive for cytoplasmic polyadenylation and translation, whereas in M-phase, [this protein] is phosphorylated by ERK2 and Cdk1 and recovers its monomeric form, which can drive the cytoplasmic polyadenylation of target mRNAs.

Regulated entity: CPEB4
Identifier: Q17RY0
Protein name: Cytoplasmic polyadenylation element-binding protein 4